A biochemical reaction

## Equation
Naphthalene-1,2-diol + Oxygen <=> 2-Hydroxychromene-2-carboxylate

## Compounds
Oxygen (C00007, O2)
Naphthalene-1,2-diol (C03012, C10H8O2)
2-Hydroxychromene-2-carboxylate (C06204, C10H8O4)

## Substrate-product pairs
Naphthalene-1,2-diol / 2-Hydroxychromene-2-carboxylate (RC01081)

## Pathways
Naphthalene degradation (map00626)
Metabolic pathways (map01100)
Microbial metabolism in diverse environments (map01120)
Degradation of aromatic compounds (map01220)

## Modules
Naphthalene degradation, naphthalene => salicylate (M00534)

This reaction is naphthalene-1,2-diol:oxygen oxidoreductase.
KEGG reaction R04117

## Enzymes
1,2-dihydroxynaphthalene dioxygenase (EC 1.13.11.56)

## Orthologs
1,2-dihydroxynaphthalene dioxygenase (nahC, K14583)

## Comment
multi-step reaction

## Cross-references
RHEA: 27313
